Mapk1: innate immunity interactions
Curated in InnateDB. Organism: Mus musculus.

Complex of 3 interactors (physical association). anti tag coimmunoprecipitation, fibroblast, PMID 12932319
Complex of 5 interactors (physical association). anti bait coimmunoprecipitation, myenteric plexus, PMID 23994200
Complex of 6 interactors (physical association). anti tag coimmunoprecipitation, fibroblast, PMID 17174095
Complex of 6 interactors (physical association). anti tag coimmunoprecipitation, fibroblast, embryonic fibroblast cell line, PMID 15121859
ELK1 interacts with Mapk1 (physical association). pull down, PMID 11279280; pull down, fibroblast, embryonic fibroblast cell line, PMID 8586671
Eed interacts with Mapk1 (physical association). coimmunoprecipitation, stem cell, embryo, PMID 24457600; affinity chromatography technology, PMID 24457600
KSR1 physically interacts with Mapk1 (physical interaction). anti tag coimmunoprecipitation, PMID 9427629
Mapk1 interacts with Hsp90aa1 (physical association). anti bait coimmunoprecipitation, cerebral cortex, PMID 11748628
Mapk1 interacts with Pecam1 (physical association). anti bait coimmunoprecipitation, yolk sac, PMID 10801826
Mapk1 interacts with Stat1 (physical association). coimmunoprecipitation, embryonic fibroblast cell line, PMID 18378670; affinity chromatography technology, PMID 18378670
Mapk1 physically interacts with Cmtm3 (physical interaction). coimmunoprecipitation, mature B cell, PMID 15087455
Mapk1 physically interacts with Ksr1 (physical interaction). anti tag coimmunoprecipitation, fibroblast, fibroblast cell line, PMID 9858547; two hybrid, PMID 9427629; anti tag coimmunoprecipitation, PMID 9427629
Mapk1 physically interacts with Tnfrsf1a (physical interaction). affinity chromatography technology, macrophage, bone marrow, PMID 10551865
PEA15 interacts with Mapk1 (physical association). pull down, PMID 11702783
PTPN7 interacts with Mapk1 (physical association). pull down, fibroblast, PMID 10702794
Phosphorylation of SORBS3 by Mapk1 (phosphorylation; SORBS3 as enzyme target, Mapk1 as enzyme). protein kinase assay, PMID 15184391
Phosphorylation of Gata1 by Mapk1 (phosphorylation reaction; Mapk1 as enzyme, Gata1 as enzyme target). in-gel kinase assay, PMID 16650898
Phosphorylation of Mapk1 by PTPN7 (dephosphorylation reaction; PTPN7 as enzyme, Mapk1 as enzyme target). phosphatase assay, PMID 10702794
Phosphorylation of Mapk1 by DUSP6 (dephosphorylation reaction; DUSP6 as enzyme, Mapk1 as enzyme target). phosphatase assay, PMID 8670865
Phosphorylation of Mapk1 by DUSP1 (dephosphorylation reaction; DUSP1 as enzyme, Mapk1 as enzyme target). phosphatase assay, PMID 8670865
Phosphorylation of RPS6KA5 by Mapk1 (phosphorylation; RPS6KA5 as enzyme target, Mapk1 as enzyme). protein kinase assay, PMID 9687510
Phosphorylation of Tnks2 by Mapk1 (phosphorylation reaction; Mapk1 as enzyme, Tnks2 as enzyme target). protein kinase assay, adipocyte, PMID 10988299
Phosphorylation of Mknk2 by Mapk1 (phosphorylation reaction; Mapk1 as enzyme, Mknk2 as enzyme target). in-gel kinase assay, PMID 9155017
Phosphorylation of Mknk1 by Mapk1 (phosphorylation reaction; Mapk1 as enzyme, Mknk1 as enzyme target). in-gel kinase assay, PMID 9155017
Phosphorylation of Tnfrsf1a by Mapk1 (phosphorylation; Mapk1 as enzyme, Tnfrsf1a as enzyme target). protein kinase assay, macrophage, PMID 10551865
Phosphorylation of Ptprr by Mapk1 (phosphorylation reaction; Mapk1 as enzyme, Ptprr as enzyme target). protein kinase assay, kidney, PMID 9857190
Phosphorylation of Pxn by Mapk1 (phosphorylation reaction; Mapk1 as enzyme, Pxn as enzyme target). protein kinase assay, PMID 15494312
Phosphorylation of Pxn by Mapk1 (phosphorylation; Mapk1 as enzyme, Pxn as enzyme target). protein kinase assay, PMID 15494312; protein kinase assay, duct epithelial cell, PMID 11784715
Phosphorylation of Cdkn1b by Mapk1 (phosphorylation; Cdkn1b as enzyme target, Mapk1 as enzyme). protein kinase assay, PMID 12856081
Phosphorylation of TH by Mapk1 (phosphorylation; Mapk1 as enzyme, TH as enzyme target). protein kinase assay, PMID 7901013
Phosphorylation of PDE4D by Mapk1 (phosphorylation; PDE4D as enzyme target, Mapk1 as enzyme). protein kinase assay, PMID 10022832
Phosphorylation of TP53 by Mapk1 (phosphorylation reaction; Mapk1 as enzyme, TP53 as enzyme target). protein kinase assay, PMID 10958792
Phosphorylation of KLF11 by Mapk1 (phosphorylation reaction; Mapk1 as enzyme, KLF11 as enzyme target). protein kinase assay, PMID 12006497
Phosphorylation of BCL2L11 by Mapk1 (phosphorylation reaction; Mapk1 as enzyme, BCL2L11 as enzyme target). in-gel kinase assay, PMID 16282323
Phosphorylation of AR by Mapk1 (phosphorylation reaction; Mapk1 as enzyme, AR as enzyme target). protein kinase assay, PMID 10318905
Phosphorylation of STAT1 by Mapk1 (phosphorylation reaction; Mapk1 as enzyme, STAT1 as enzyme target). in-gel kinase assay, PMID 18378670
Ptprr interacts with Mapk1 (physical association). pull down, kidney, PMID 9857190; two hybrid, PMID 16148006; phosphatase assay, PMID 16148006; pull down, PMID 10419510; phosphatase assay, PMID 10419510
Pxn interacts with Mapk1 (physical association). pull down, duct epithelial cell, PMID 11784715; coimmunoprecipitation, duct epithelial cell, PMID 11784715; unspecified method, PMID 11784715; unspecified method, PMID 14636584; enzymatic study, PMID 14636584
Pxn interacts with Mapk1 (physical association; Mapk1 as enzyme, Pxn as enzyme target). protein kinase assay, embryonic fibroblast cell line, PMID 10753946; affinity chromatography technology, PMID 14636584
SNCA interacts with Mapk1 (physical association). pull down, PMID 11279280
SORBS3 physically interacts with Mapk1 (physical interaction). anti tag coimmunoprecipitation, fibroblast cell line, PMID 15184391